ectonucleoside triphosphate diphosphohydrolase 2
Class: enzyme
Family: Hydrolases & Lipases
Genes: human ENTPD2; mouse Entpd2; rat Entpd2

Ligands:
PSB-6426 (inhibitor, inhibition, selective; pKi 5.1; human; PMID 18630897)